# WNK1
Organism: Homo sapiens

Complexes listed under this subunit:
WNK1, WNK2 [PDB; PDB:6fbk]
WNK1 x2 [PDB; PDB:5we8, PDB:5tf9, PDB:5wdy]
WNK1-OSR1 complex: OXSR1, WNK1 [CORUM, Compleat; PMID 17190791]
WNK1-SPAK complex: WNK1, STK39 [CORUM, Compleat; PMID 17190791]